Organism: Brucella melitensis biotype 2 (strain ATCC 23457)

Member: Mannonate dehydratase, gene uxuA (BMEA_B0793), UniProt C0RLW2, EC 4.2.1.8
  D-mannonate = 2-dehydro-3-deoxy-D-gluconate + H2O [RHEA:20097]
  Cofactors: Fe(2+), Mn(2+)
  Function: Catalyzes the dehydration of D-mannonate.
  Evidence for the pathway: by sequence model

Pathway: pentose and glucuronate interconversion (carbohydrate metabolism) in Brucella melitensis biotype 2 (strain ATCC 23457).
